# (2Z,6Z)-farnesyl diphosphate lyase (cyclizing;(-)-endo-alpha-bergamotene-forming)
KEGG reaction R09607

## Equation
2-cis,6-cis-Farnesyl diphosphate <=> (-)-endo-alpha-Bergamotene + Diphosphate

## Compounds
* Diphosphate (C00013, H4P2O7)
* (-)-endo-alpha-Bergamotene (C19735, C15H24)
* 2-cis,6-cis-Farnesyl diphosphate (C19760, C15H28O7P2)

## Substrate-product pairs
* (-)-endo-alpha-Bergamotene / 2-cis,6-cis-Farnesyl diphosphate (RC02577)

## Enzymes
* (-)-endo-alpha-bergamotene synthase [(2Z,6Z)-farnesyl diphosphate cyclizing] (EC 4.2.3.54)

## Cross-references
* RHEA: 30474
